Category: Congenital ichthyosis
Organism: Homo sapiens
Source: DisGeNet, disease

Members (9):
ABCA12, ALOX12B, ALOXE3, CYP4F22, LIPN, NIPAL4, SDR9C7, SULT2B1, TGM1